Automatic matches of the figure's words to Homo sapiens gene names (unchecked): TLR1, TLR2, TLR3, TLR4, TLR5, TLR6, TLR7, TLR8, TLR9, TLR10, CHUK, IKBKB, IKBKG, IKBKE, TBK1, RELA, CD40, ARHGEF7, ASCC1, H3P40, PTGS2, NOS2, ISYNA1, HMOX1

Caption: Canonical pathway of NF-κB activation via TLR (Toll-like receptors) and IKK complex oxidation/nitration leads to IκB–NF-κB complex separation and leads to NF-κB nuclear translocation. PI-Cyt: pro-inflammatory cytokines; CK: chemokines; CAMs: cell adhesion molecules; GF: growth factors; COX-2: Cyclooxygenase-2; iNOS: Inducible Nitric oOxide Synthase; HO-1: Heme-Oxygenase-1
Paper: Nitroxidative Stress, Cell—Signaling Pathways, and Manganese Porphyrins: Therapeutic Potential in Neuropathic Pain. Álvaro José Chávez Silva, et al. Int J Mol Sci. 2025 Mar;26(5). PMC11900433, F6
Pathway figure: Canonical pathway of NFKB activation via TLR (Toll-like receptors) and IKK complex oxidation/nitration leads to IKB–NFKB complex separation and leads to NFKB nuclear translocation
